# TFIID complex

Organism: Mus musculus
Source: CORUM
Purification: affinity chromatography technologies
Reference: PMID 10438527

Subunits (12):
- Taf11 (TATA-box binding protein associated factor 11): Transcription initiation factor TFIID subunit 11 
- Taf10 (TATA-box binding protein associated factor 10): Transcription initiation factor TFIID subunit 10 
- Tbp (TATA box binding protein): TATA-box-binding protein
- Taf5 (TATA-box binding protein associated factor 5): Transcription initiation factor TFIID subunit 5
- Taf9 (TATA-box binding protein associated factor 9): Transcription initiation factor TFIID subunit 9 
- Taf12 (TATA-box binding protein associated factor 12): Transcription initiation factor TFIID subunit 12 
- Taf2 (TATA-box binding protein associated factor 2): Transcription initiation factor TFIID subunit 2 
- Taf7 (TATA-box binding protein associated factor 7): Transcription initiation factor TFIID subunit 7
- Taf8 (TATA-box binding protein associated factor 8): Transcription initiation factor TFIID subunit 8 
- Taf6 (TATA-box binding protein associated factor 6): Transcription initiation factor TFIID subunit 6 
- Taf1 (TATA-box binding protein associated factor 1): Transcription initiation factor TFIID subunit 1
- Taf4 (TATA-box binding protein associated factor 4): TATA-binding protein associated factor TAFII135 

Functions: DNA-templated transcription, initiation; regulation of RNA biosynthetic process; regulation of transcription, DNA-templated; DNA binding; nucleus
